IRS:activated insulin receptor (IRS:activated insulin receptor [plasma membrane])
Signalling relations curated in SPIKE. Organism: Homo sapiens.
Generated from Reactome IRS_activated_insulin_receptor__plasma_membrane_1. Matched to Reactome phospho-IRS:activatedinsulin receptor [plasma membrane]

Complex with members: insulin:insulin receptor, IRS [cytosol]